Category: leukotriene
Organism: Homo sapiens
Source: HGNC, functional category of intercellular communication
Parent category: receptor

Members (6):
- CYSLTR1, CYSLTR2, FPR2, LTB4R, LTB4R2, OXER1